UDP-N-acetyl-alpha-D-glucosamine biosynthesis in Actinobacillus pleuropneumoniae serotype 5b (strain L20)

Class: Nucleotide-sugar biosynthesis

Sub-pathway: N-acetyl-alpha-D-glucosamine 1-phosphate from alpha-D-glucosamine 6-phosphate (route II)
Step 2 of 2: Bifunctional protein GlmU, gene glmU (APL_0588), UniProt A3MZV4, EC 2.7.7.23, 2.3.1.157
  alpha-D-glucosamine 1-phosphate + acetyl-CoA = N-acetyl-alpha-D-glucosamine 1-phosphate + CoA + H(+) [RHEA:13725]
  N-acetyl-alpha-D-glucosamine 1-phosphate + UTP + H(+) = UDP-N-acetyl-alpha-D-glucosamine + diphosphate [RHEA:13509]
  Cofactors: Mg(2+)
  Location: Cytoplasm
  Evidence for the pathway: by sequence model

Sub-pathway: UDP-N-acetyl-alpha-D-glucosamine from N-acetyl-alpha-D-glucosamine 1-phosphate
Step 1 of 1: Bifunctional protein GlmU, gene glmU (APL_0588), UniProt A3MZV4, EC 2.7.7.23, 2.3.1.157
  alpha-D-glucosamine 1-phosphate + acetyl-CoA = N-acetyl-alpha-D-glucosamine 1-phosphate + CoA + H(+) [RHEA:13725]
  N-acetyl-alpha-D-glucosamine 1-phosphate + UTP + H(+) = UDP-N-acetyl-alpha-D-glucosamine + diphosphate [RHEA:13509]
  Cofactors: Mg(2+)
  Location: Cytoplasm
  Evidence for the pathway: by sequence model
